Pathway figure: Alternative pathway for second dehydrogenation in an ester-forming mechanism
Paper: Mechanistic Investigations of Ruthenium Catalyzed Dehydrogenative Thioester Synthesis and Thioester Hydrogenation. Michael Rauch, et al. ACS Catal. 2021 Mar 5;11(5):2795-2807. PMC7976608, F11
